Complex: hTREX84 complex
Species: Homo sapiens
Database: CORUM
Description: hTREX40 resembles isoform 2 of THOC6 which lacks the N-terminal 24 amino acids of the canonical sequence.
Functions: mRNA export from nucleus
Disease: hTREX84 is highly expressed in aggressive forms of breast cancer.
Cell line: HeLa cells
Purification: affinity chromatography technology
Reference: PMID 15833825

Subunits (6):
- THOC1 (THO complex subunit 1): THO complex subunit 1
- THOC2 (THO complex subunit 2): THO complex subunit 2
- THOC3 (THO complex subunit 3): THO complex subunit 3
- THOC5 (THO complex subunit 5): THO complex subunit 5
- THOC6 (THO complex subunit 6): THO complex subunit 6
- THOC7 (THO complex subunit 7): THO complex subunit 7
